MNXR160721: 1-phosphatidylinositol-4,5-bisphosphate phosphodiesterase

Reaction: 1 2 Diacylglycerol L major (MNXM1091587) + 100 1D myo Inositol 1 4 5 trisphosphate (MNXM1093385) = Phosphatidylinositol 4 5 bisphosphate (MNXM1094066) + 100 H2O (WATER)
Not balanced or not checked.
Compounds:
- 1 2 Diacylglycerol L major (MNXM1091587; biggM:12dgr_LM)
- 1D myo Inositol 1 4 5 trisphosphate (MNXM1093385; biggM:mi145tp__D)
- Phosphatidylinositol 4 5 bisphosphate (MNXM1094066; biggM:ptd145bp_LM)
- H2O (WATER; mnx:WATER), H2O, charge 0, SMILES [H]O[H]

The same reaction in each source database:
- BiGG PI45BPP_LM (1-phosphatidylinositol-4,5-bisphosphate phosphodiesterase): H+ + 0.01 1 2 Diacylglycerol  L major  C3840H6924O500 + 1D myo Inositol 1 4 5 trisphosphate = H2O H2O + 0.01 Phosphatidylinositol 4 5 bisphosphate C4440H7724O1900P300
